MNXR188149: GMP synthase

Reaction: GMP (MNXM1101285) + diphosphate (MNXM11) + 2 H(+) (MNXM1) + AMP (MNXM728294) + L-glutamate (MNXM741173) = XMP (MNXM1104385) + L-glutamine (MNXM37) + ATP (MNXM3) + H2O (WATER)
Mass and charge balanced.
Compounds:
- GMP (MNXM1101285; chebi:58115), C10H12N5O8P, charge -2, SMILES NC1=NC2=C(N=CN2[C@@H]2O[C@H](COP(=O)([O-])[O-])[C@@H](O)[C@H]2O)C(=O)N1
- diphosphate (MNXM11; chebi:33019), HO7P2, charge -3, SMILES [H]OP(=O)([O-])OP(=O)([O-])[O-]
- H(+) (MNXM1; mnx:PROTON), H, charge 1, SMILES [H+]
- AMP (MNXM728294; chebi:456215), C10H12N5O7P, charge -2, SMILES NC1=NC=NC2=C1N=CN2[C@@H]1O[C@H](COP(=O)([O-])[O-])[C@@H](O)[C@H]1O
- L-glutamate (MNXM741173; chebi:29985), C5H8NO4, charge -1, SMILES [NH3+][C@@H](CCC(=O)[O-])C(=O)[O-]
- XMP (MNXM1104385; chebi:57464), C10H11N4O9P, charge -2, SMILES O=C1NC(=O)C2=C(N1)N([C@@H]1O[C@H](COP(=O)([O-])[O-])[C@@H](O)[C@H]1O)C=N2
- L-glutamine (MNXM37; chebi:58359), C5H10N2O3, charge 0, SMILES NC(=O)CC[C@H]([NH3+])C(=O)[O-]
- ATP (MNXM3; chebi:30616), C10H12N5O13P3, charge -4, SMILES NC1=NC=NC2=C1N=CN2[C@@H]1O[C@H](COP(=O)([O-])OP(=O)([O-])OP(=O)([O-])[O-])[C@@H](O)[C@H]1O
- H2O (WATER; mnx:WATER), H2O, charge 0, SMILES [H]O[H]
EC numbers: 6.3.5.2 (GMP synthase (glutamine-hydrolyzing))

The same reaction in each source database:
- BiGG GMPS2 (GMP synthase): AMP C10H12N5O7P + L-Glutamate + GMP C10H12N5O8P + 2 H+ + Diphosphate = ATP C10H12N5O13P3 + L-Glutamine + H2O H2O + Xanthosine 5'-phosphate
- BiGG GMPS_glu_m (GMP synthase (glutamine-hydrolysing), mitochondria): AMP C10H12N5O7P + L-Glutamate + 4 H+ + Diphosphate + GMP C10H12N5O8P = ATP C10H12N5O13P3 + H2O H2O + L-Glutamine + Xanthosine 5'-phosphate
- KEGG R01231 (xanthosine-5'-phosphate:L-glutamine amido-ligase (AMP-forming)): ATP + Xanthosine 5'-phosphate + L-Glutamine + H2O <=> AMP + Diphosphate + GMP + L-Glutamate
- MetaCyc GMP-SYN-GLUT-RXN: XMP + H2O + L-glutamine + ATP => 2 H+ + L-glutamate + GMP + diphosphate + AMP
- Rhea 11680: XMP + L-glutamine + ATP + H2O = GMP + L-glutamate + AMP + diphosphate + 2 H(+)
- SABIO-RK 215: ATP + H2O + L-Glutamine + XMP = L-Glutamate + Diphosphate + AMP + GMP
- ModelSEED rxn00917 (Xanthosine-5'-phosphate:L-glutamine amido-ligase (AMP-forming); GMP synthase; GMP synthase (glutamine-hydrolysing); GMP synthetase (glutamine-hydrolysing); GMPsynthase; Glutamine amidotransferase; R01231; guanosine 5'-monophosphate synthetase; guanosine monophosphate synthetase (glutamine-hydrolyzing); guanylate synthetase (glutamine-hydrolyzing); xanthosine 5'-phosphate amidotransferase; xanthosine-5'-phosphate:L-glutamine amido-ligase (AMP-forming)): H2O + ATP + L-Glutamine + XMP = PPi + AMP + L-Glutamate + 3 H+ + GMP
- ModelSEED rxn27918 (GMP synthetase (glutamine-hydrolysing); GMP synthase; GMP synthase (glutamine-hydrolysing); GMP-SYN-GLUT-RXN.m; GMPsynthase; Glutamine amidotransferase; Xanthosine-5'-phosphate:L-glutamine amido-ligase (AMP-forming); guanosine 5'-monophosphate synthetase; guanosine monophosphate synthetase (glutamine-hydrolyzing); guanylate synthetase (glutamine-hydrolyzing); xanthosine 5'-phosphate amidotransferase; xanthosine-5'-phosphate:L-glutamine amido-ligase (AMP-forming)): H2O + ATP + L-Glutamine + XMP = PPi + AMP + L-Glutamate + 3 H+ + GMP
- ModelSEED rxn38133 (GMP-SYN-GLUT-RXN.d; GMP synthase; GMP synthase (glutamine-hydrolysing); GMP synthetase (glutamine-hydrolysing); GMPsynthase; Glutamine amidotransferase; Xanthosine-5'-phosphate:L-glutamine amido-ligase (AMP-forming); guanosine 5'-monophosphate synthetase; guanosine monophosphate synthetase (glutamine-hydrolyzing); guanylate synthetase (glutamine-hydrolyzing); xanthosine 5'-phosphate amidotransferase; xanthosine-5'-phosphate:L-glutamine amido-ligase (AMP-forming)): H2O + ATP + L-Glutamine + XMP = PPi + AMP + L-Glutamate + 3 H+ + GMP
- ModelSEED rxn38134 (GMP-SYN-GLUT-RXN.w; GMP synthase; GMP synthase (glutamine-hydrolysing); GMP synthetase (glutamine-hydrolysing); GMPsynthase; Glutamine amidotransferase; Xanthosine-5'-phosphate:L-glutamine amido-ligase (AMP-forming); guanosine 5'-monophosphate synthetase; guanosine monophosphate synthetase (glutamine-hydrolyzing); guanylate synthetase (glutamine-hydrolyzing); xanthosine 5'-phosphate amidotransferase; xanthosine-5'-phosphate:L-glutamine amido-ligase (AMP-forming)): H2O + ATP + L-Glutamine + XMP = PPi + AMP + L-Glutamate + 3 H+ + GMP
- VMH GMPS2: Water + ATP + L-glutamine + Xanthosine 5-phosphate => 2 h + L-glutamate + AMP + Diphosphate + GMP
